Organism: Xanthomonas campestris pv. campestris (strain ATCC 33913 / DSM 3586 / NCPPB 528 / LMG 568 / P 25)

Sub-pathway: L-cysteine from L-serine
Step 1 of 2: Serine O-succinyltransferase, gene XCC2228, UniProt Q8P8L2, EC 2.3.1.-, 2.3.1.46
  succinyl-CoA + L-serine = O-succinyl-L-serine + CoA [RHEA:52820] PMID:28581482
  L-homoserine + succinyl-CoA = O-succinyl-L-homoserine + CoA [RHEA:22008] PMID:28581482
  Location: Cytoplasm
  Evidence for the pathway: curator inference (PMID:28581482)

Pathway: L-cysteine biosynthesis (amino-acid biosynthesis) in Xanthomonas campestris pv. campestris (strain ATCC 33913 / DSM 3586 / NCPPB 528 / LMG 568 / P 25).
